Pathway figure: Na/H Exchange Regulatory Factor 1 Deficient Mice Show Evidence of Oxidative Stress and Altered Cisplatin Pharmacokinetics
Paper: Na/H Exchange Regulatory Factor 1 Deficient Mice Show Evidence of Oxidative Stress and Altered Cisplatin Pharmacokinetics. Adrienne M. Bushau-Sprinkle, et al. Antioxidants (Basel). 2021 Jul;10(7):1036. PMC8300832, F12

Caption: Working hypothesis of susceptibility of NHERF1 KO kidneys to cisplatin nephrotoxicity. NHERF1 KO mouse kidneys have increased levels of GSSG [], a known pro-oxidant. To help alleviate the oxidative stress NHERF1 KO kidneys have increased enzymes from the pentose phosphate pathway (G6PDH & ME) [] to produce more NADPH, needed for the conversion of GSSG to GSH []. Additional stress from cisplatin results in increases in gene expression of Slc7a11 and Gclc which are increased to regulate cellular levels of Cys and increase GSH production []. GGT, an enzyme important for the recycling of cysteine and GSH, is unable to respond to the increased demand for more GSH in response to the oxidizing conditions []. The introduction of cisplatin decreases G6PDH and ME activity resulting in a decrease in NADPH, reducing its ability to convert GSSG to GSH and alleviate this excess oxidative stress. Lastly, an increased activity of CCBL [] would also increase the amount of the cisplatin-thiol resulting in more toxicity.
